L-arginine degradation via AST pathway in Paraburkholderia xenovorans (strain LB400)

Class: Amino-acid degradation

Sub-pathway: L-glutamate and succinate from L-arginine
Step 2 of 5: N-succinylarginine dihydrolase, gene astB (Bxeno_A1519), UniProt Q141D2, EC 3.5.3.23
  N(2)-succinyl-L-arginine + 2 H2O + 2 H(+) = N(2)-succinyl-L-ornithine + 2 NH4(+) + CO2 [RHEA:19533]
  Evidence for the pathway: by sequence model
Step 4 of 5: N-succinylglutamate 5-semialdehyde dehydrogenase, gene astD (Bxeno_A1518), UniProt Q141D3, EC 1.2.1.71
  N-succinyl-L-glutamate 5-semialdehyde + NAD(+) + H2O = N-succinyl-L-glutamate + NADH + 2 H(+) [RHEA:10812]
  Evidence for the pathway: by sequence model
Step 5 of 5: Succinylglutamate desuccinylase, gene astE (Bxeno_A1520), UniProt Q141D1, EC 3.5.1.96
  N-succinyl-L-glutamate + H2O = L-glutamate + succinate [RHEA:15169]
  Cofactors: Zn(2+)
  Function: Transforms N(2)-succinylglutamate into succinate and glutamate.
  Evidence for the pathway: by sequence model
